A KEGG ortholog group

Pathways:
* Neuroactive ligand-receptor interaction (map04080)
* Hormone signaling (map04081)
* map04900 (map04900)
* Growth hormone synthesis, secretion and action (map04935)

Diseases:
* Hypopituitarism (H01700)

Functional classification:
* KEGG Orthology (KO) > Brite Hierarchies > Protein families: signaling and cellular processes > Cytokines and neuropeptides
* Cytokines and neuropeptides > Neuropeptides > GPCR binding

This ortholog is growth hormone-releasing hormone.
KEGG ortholog K05260
Symbol: GHRH

Genes in model organisms:
* Homo sapiens (human): GHRH
* Mus musculus (house mouse): Ghrh
* Rattus norvegicus (rat): Ghrh
* Danio rerio (zebrafish): ghrh

Cross-references:
* GO: 0031770

References:
* Mayo KE et al. Expression-cloning and sequence of a cDNA encoding human growth hormone-releasing factor. Nature 306:86-8 (1983) PMID:6415488
